Toyocamycin
Mus musculus, Comparative Toxicogenomics Database, MeSH D014127

Interactions in context:
- Toyocamycin inhibits the reaction [mono-(2-ethylhexyl)phthalate results in increased expression of CASP1 protein] (PMID 37692514)
- Toyocamycin inhibits the reaction [mono-(2-ethylhexyl)phthalate results in increased expression of IL1B protein] (PMID 37692514)
- Toyocamycin inhibits the reaction [mono-(2-ethylhexyl)phthalate results in increased expression of NLRP3 protein] (PMID 37692514)
- Toyocamycin inhibits the reaction [mono-(2-ethylhexyl)phthalate results in increased expression of PARK protein] (PMID 37692514)
- Toyocamycin inhibits the reaction [mono-(2-ethylhexyl)phthalate results in increased expression of PINK1 protein] (PMID 37692514)
- Toyocamycin inhibits the reaction [mono-(2-ethylhexyl)phthalate results in increased expression of XBP1 protein alternative form] (PMID 37692514)

Effects on cell and tissue processes:
- Toyocamycin inhibits the reaction [mono-(2-ethylhexyl)phthalate results in increased positive regulation of pyroptosis], in Testis, Germ Cells, Spermatogonia, Spermatocytes, Cell Line (PMID 37692514)
